Automatic matches of the figure's words to Homo sapiens gene names (unchecked): CLTA, TG, CLTC, CLTB

Caption: Sorting of acid hydrolases mediated by mannose 6-phosphate receptors. The scheme represents the sorting of acid hydrolases by transmembrane, mannose 6-phosphate receptors (MPR) that cycle between the trans-Golgi network (TGN) and endosomes. Coats containing clathrin, GGA and AP-1 mediate exit of hydrolase-MPR complexes from the TGN, whereas retromer mediates the retrieval of unoccupied MPR from endosomes. Sequestration of MPR into recycling tubules by retromer prevents their delivery to the degradative, multivesicular body (MVB) pathway by the clathrin-ESCRT machinery. A fraction of MPR are transported from the TGN to the plasma membrane, after which they are internalized by coats containing clathrin and AP-2, joining the pool of recycling receptors in endosomes. See text for additional details and references. TEN: tubular endosomal network; H+ represents the acidic pH of the endosome lumen.
Paper: Retromer. Juan S. Bonifacino, et al. Curr Opin Cell Biol. ;20(4):427-436. PMC2833274, Figure 1
Pathway figure: Sorting of acid hydrolases mediated by mannose 6-phosphate receptors
